Functional role of deubiquitinating enzymes in autophagy
Autophagy-Related Deubiquitinating Enzymes Involved in Health and Disease. Fouzi El Magraoui, et al. Cells. 2015 Dec;4(4):596-621. PMC4695848, F1

Functional role of deubiquitinating enzymes in autophagy. An overview of the involvement of deubiquitinases in different steps of the autophagy pathway. In general, the stimuli that elicit autophagy induction can be integrated by certain signaling cascades. This results in the formation of the pre-autophagosomal structure (PAS), which is a newly-formed membrane that surrounds the potential cargo, like cytosolic components, protein aggregates or damaged organelles. The formed compartment is called the autophagosome. In certain cases, it can fuse with endosomes to generate an amphisome. Finally, the amphisome fuses with the lysosome, and the cargo is degraded. Depicted is a composite figure, which displays an overview of the function of the DUBs related to autophagy. Therefore, not all of the shown enzymes may be active in the same autophagic pathway. (a) A central event in early autophagic signaling is the activation of Beclin 1 and, thereby, the formation of PtdIns3P by the Beclin 1-containing PI3K-III complex. In macrophages, Beclin 1 is polyubiquitinated with Lys63-linked ubiquitin-chains, which supports xenophagy. A20 deubiquitinates Beclin 1 and, thereby, inhibits the autophagic degradation of bacteria. (b) USP10 and USP13 deubiquitinate polyubiquitinated Beclin 1 and thereby contribute to its stabilization. Interestingly enough, USP10 also deubiquitinates p53, thereby eliciting a balanced breakdown of Beclin 1 in order to prevent the uncontrolled induction of autophagy. (c) USP33 deubiquitinates mono-ubiquitinated RALB. This allows RALB to associate with Beclin 1-containing complexes and to induce autophagy. (d) Selected cargoes of autophagy are engulfed by the PAS in order to form autophagosomes (A). Insoluble proteins form aggregates. The aggregates are marked with ubiquitin in order to be recognized by autophagy-receptors, like p62, in a process called aggrephagy. USP36 counteracts this process by removing the chains from the substrate. (e) Mitochondria (M) are degraded via mitophagy. In the case of Parkin-dependent mitophagy, the ubiquitination of mitochondrial outer membrane proteins, for example VDAC1, by the E3 ligase Parkin is required. USP8 keeps Parkin in its active form, as it prevents Lys6-linked auto-ubiquitination. In contrast, USP15, USP30 and USP35 inhibit mitophagy by removing the ubiquitin-signal from Parkin-targets. (f) Intracellular Salmonella species are usually surrounded by a protective membrane (SCV, Salmonella containing vacuole). However, the penetration of the cell also causes stress-induced protein aggregates (aggresome-like induced structures (ALIS)). Damaged SCVs, as well as ALIS are ubiquitinated and then recognized by the autophagy-receptor NDP52. NDP52 itself has to be activated by the E3 ligase TRAF6 via the attachment of Lys63-linked polyubiquitin chains. A20 counteracts the function of NDP52 in order to prevent an overactivation. The DUB SseL is secreted by Salmonella in order to deubiquitinate ALIS and SCVs with the aim to hide the presence of the bacterium from the autophagy-machinery. (g) In several cases, the autophagosome fuses with late endosomes (E) to form amphisomes. This fusion requires a functional ESCRT-III machinery, as well as the deubiquitinase AMSH. Moreover, USP20 and USP33 are negative regulators of endocytosed β2-AR before the fusion step with the amphisome. Finally, the autophagic cargo is delivered to the lysosome to form an autolysosome for degradation. Legend: “Ub” = ubiquitin (this can involve different kinds of ubiquitination); “black arrows” = target of a DUB, which can support autophagy (“+”) or inhibit autophagy (“−”); “grey arrow” functional interaction

Automatic matches of the figure's words to Homo sapiens gene names (unchecked): USP13, USP20, USP33, USP10, RALB, USP36, VDAC1, USP15, USP30, USP8, USP35
Automatic matches of the figure's words to Mus musculus gene names (unchecked): Usp13, Usp20, Usp33, Usp10, Ralb, Usp36, Vdac1, Usp15, Usp30, Usp8, Usp35
